Target: ZNF175
Organism: Homo sapiens
Identifier: Q9Y473
Protein name: Zinc finger protein 175

Regulation collected from pathway and interaction resources:
- E2F4 (Transcription factor E2F4) regulates transcription of ZNF175 [HTRIdb; PMID 17531812]
- ETS1 (Protein C-ets-1) induces transcription of ZNF175 [HOCOMOCO, JASPAR, PAZAR, TFactS, DoRothEA confidence A; PMID 19034670]
- FOXD3 (Forkhead box protein D3) activates (majority of sources) or inhibits ZNF175 [ExTRI, GEREDB, NTNU.Curated, TFactS, TRRUST, DoRothEA confidence A; PMID 19034670]
- YY1 (Transcriptional repressor protein YY1) induces transcription of ZNF175 [ENCODE-proximal, ExTRI, GEREDB, NTNU.Curated, TFactS, TRRUST, DoRothEA confidence A; PMID 19034670]
- Transcription factors without a cited paper, each regulates transcription of ZNF175: STAT1 [KEGG, PAZAR, DoRothEA confidence A]
- Binding partners, no direction known: ALAS1 [HuRI, InnateDB, IntAct; PMID 25416956, 32296183]; CDC42 [SPIKE; PMID 20936779]

Intercellular roles and location: intracellular